Reaction: an L-alanyl-[tRNAPro] + UDP-N-acetyl-alpha-D-muramoyl-L-alanyl-gamma-D-glutamyl-L-lysyl-D-alanyl-D-alanine = UDP-N-acetylmuramoyl-L-alanyl-gamma-D-glutamyl-N6-(L-alanyl)-L-lysyl-D-alanyl-D-alanine + a tRNAAla
Not balanced or not checked.

The same reaction in each source database:
- MetaCyc: UDP-N-acetyl-alpha-D-muramoyl-L-alanyl-gamma-D-glutamyl-L-lysyl-D-alanyl-D-alanine + an L-alanyl-[tRNAAla] => UDP-N-acetyl-alpha-D-muramoyl-L-alanyl-gamma-D-glutamyl-N6-(L-alanyl)-L-lysyl-D-alanyl-D-alanine + a tRNAAla + H+
- ModelSEED: UDPMurAc(oyl-L-Ala-D-gamma-Glu-L-Lys-D-Ala-D-Ala) + Charged-ALA-tRNAs = H+ + UDP-N-acetylmuramoyl-L-alanyl-D-glutamyl-N6-(L-alanyl)-L-lysyl-D- alanyl-D-alanine + ALA-tRNAs

Names: uridine diphosphoacetylmuramoylpentapeptide lysine N6-alanyltransferase; 2.3.2.10-RXN.c; L-alanyl-tRNA:UDP-N-acetylmuramoyl-L-alanyl-D-glutamyl-L-lysyl-D-alanyl-D-alanine 6-N-alanyltransferase; L-alanyl-tRNA:UDP-N-acetylmuramoyl-L-alanyl-D-glutamyl-L-lysyl-D-alanyl-D-alanine N6-alanyltransferase; UDP-N-acetylmuramoylpentapeptide lysine N6-alanyltransferase; UDP-N-acetylmuramoylpentapeptide-lysine N6-alanyltransferase; alanyl-transfer ribonucleate-uridine diphosphoacetylmuramoylpentapeptide transferase; UDP-N-acetylmuramoylpentapeptide-lysine N(6)-alanyltransferase
EC numbers: 2.3.2.10 (UDP-N-acetylmuramoylpentapeptide-lysine N(6)-alanyltransferase)
Source identifiers: MetaCyc 2.3.2.10-RXN, ModelSEED rxn17489
MetaNetX MNXR115080
